A lipid-related gene of Escherichia coli K-12 (LIPID MAPS Proteome Database).

Summary: Part of a four gene operon encoding enzymes converting succinate to propionate. [More information is available at EcoGene: EG12972]. Methylmalonyl-CoA decarboxylase is a biotin-independent enzyme that catalyzes the decarboxylation of methylmalonyl-CoA to propionyl-CoA. [More information is available at EcoCyc: G7516].
Catalytic Activity: (S)-methylmalonyl-CoA = propanoyl-CoA + CO(2). {ECO:0000269 PubMed:10769117}.
Function: Catalyzes the decarboxylation of methylmalonyl-CoA to propionyl-CoA. Could be part of a pathway that converts succinate to propionate. {ECO:0000269 PubMed:10769117}.
Similarity: Belongs to the enoyl-CoA hydratase/isomerase family. {ECO:0000305}.
Subunit: Dimer of homotrimers. {ECO:0000269 PubMed:10769118}.
KEGG pathways: Propanoate metabolism
BioCyc pathways: conversion of succinate to propionate
GO function: carboxy-lyase activity (ISS); methylmalonyl-CoA decarboxylase activity (IDA)
GO component: cytosol (ISS)
Domains: ClpP/crotonase-like domain; Crontonase, C-terminal; Crotonase_core_superfam; Enoyl-CoA hydratase/isomerase, conserved site

Together, these records describe scpB, methylmalonyl-CoA decarboxylase, biotin-independent (Escherichia coli K-12).